KIT (Homo sapiens): relations recorded in Comparative Toxicogenomics Database
Pathway Commons computed the links between genes from records about chemicals. Many just mean that two genes share a chemical or a treatment in the cited papers.

KIT changes the state of EIF4EBP1 [PMID 16597595].
KIT controls expression of HMOX1.
KIT has its expression controlled by GLI3; NOG [PMID 27188386].
KIT has its state changed by ABCC1 [PMID 12018890, 23052202, 27793025]; AQP9 [PMID 15336539, 16968895, 19100828, 23563754, 25953102, 27793025]; CSF3 [PMID 22940758, 27793025]; SLC2A1 [PMID 17064664, 27793025].
KIT is affected by (+)-artemisinic acid [PMID 23063590]; (+)-catechin [PMID 24763279]; (-)-epigallocatechin 3-gallate [PMID 22079256]; (20S)-ginsenoside Rg3 [PMID 31916386]; 17beta-estradiol [PMID 17622325, 19484750, 31614463]; 2,2-(2-Chlorophenyl-4'-chlorophenyl)-1,1-dichloroethene [PMID 19422813]; Arsenic Trioxide [PMID 19619438, 19950550, 23815908, 26705709, 27793025]; Atropine [PMID 17390078]; CGP 52608 [PMID 28238834]; Copper [PMID 30911355, 31162603]; DDD [PMID 19422813, 28263720]; DDE [PMID 19422813, 28263720]; DDT [PMID 28263720]; Dasatinib [PMID 20145167]; Didecyldimethylammonium [PMID 32763356]; FREE Fe [PMID 20368581]; Glucose [PMID 31655124]; Glyphosate [PMID 31295307]; Iron [PMID 20368581]; LY294002 [PMID 17420286]; N-methyl-N'-nitro-N-nitrosoguanidine [PMID 12634122]; S-(1,2-dichlorovinyl)-L-cysteine [PMID 33725128, 35811015]; T-2 toxin [PMID 34581912]; Vitamin D metabolite [PMID 20368581]; acrylamide [PMID 32763439].
KIT is affected by aflatoxin B1 [PMID 27153756]; aldrin [PMID 19422813, 28263720]; all-trans-retinoic acid [PMID 16788091, 17303670, 21159206, 21934132, 23284745, 23724009 and 2 more]; alvocidib [PMID 16740725]; benzo[a]pyrene [PMID 27901495, 30453624, 32417428]; bisphenol A [PMID 27208089, 31601247, 34947998, 37610061]; butyric acid [PMID 34581912]; cadmium atom [PMID 29741670]; cannabidiol [PMID 27918106]; chelator [PMID 30911355, 31162603]; chromium(6+) [PMID 30690063]; cisplatin [PMID 20705681, 21342274, 21618587, 29733421]; clothianidin [PMID 31626844]; deguelin [PMID 33512557]; diallyl disulfide [PMID 23663050]; diallyl trisulfide [PMID 23663050]; diazinon [PMID 22964155]; dieldrin [PMID 19422813, 28263720]; dorsomorphin [PMID 27188386]; doxorubicin [PMID 30031762, 37062353]; endrin [PMID 28263720]; entinostat [PMID 26272509, 27188386]; ethanol [PMID 31059573]; fulvestrant [PMID 31601247]; hexachlorocyclohexane [PMID 28263720].
KIT is affected by imatinib methanesulfonate [PMID 16740725, 16940797, 17420286, 19789626, 21471107, 27793025]; lipopolysaccharide [PMID 35811015]; masitinib; methylmercury chloride [PMID 28001369]; midostaurin [PMID 17420286]; nickel sulfate [PMID 22714537]; orantinib [PMID 16144927]; paclitaxel [PMID 20705681]; panobinostat [PMID 26272509, 27188386]; parathion [PMID 17390078, 17622325]; pexidartinib [PMID 36368339]; ponatinib [PMID 19878872, 21482694]; potassium chromate [PMID 22079256, 22714537]; rebaudioside A [PMID 31655124]; simvastatin [PMID 28263720]; sodium arsenite [PMID 12016162, 34032870, 36209798]; sorafenib [PMID 19139124]; steviol [PMID 31655124]; stevioside [PMID 31655124]; succimer [PMID 26378955]; tanespimycin [PMID 16061882, 16213582, 22810956]; thapsigargin [PMID 22378314]; trichostatin A [PMID 24935251, 26272509, 27188386]; valproic acid [PMID 19101580, 19136453, 23179753, 24383497, 24935251, 25979313 and 3 more]; vorinostat [PMID 26272509, 27188386].
KIT is affected by zoledronic acid [PMID 24714768].
KIT is in a complex with GLI3; RORA.